RHEA:84775: L-tryptophan 5-peroxygenase

Enzyme classification: EC 1.11.2.8, L-tryptophan 5-peroxygenase
Equation: L-ascorbate + L-tryptophan + O2 = 5-hydroxy-L-tryptophan + L-dehydroascorbate + H2O
Left side:
- L-ascorbate: CHEBI:38290; formula C6H7O6, charge -1; SMILES O=C1O[C@H]([C@@H](O)CO)C([O-])=C1O
- L-tryptophan [L-tryptophan zwitterion]: CHEBI:57912; formula C11H12N2O2, charge 0; SMILES [NH3+][C@@H](Cc1c[nH]c2ccccc12)C(=O)[O-]
- O2 [dioxygen]: CHEBI:15379; formula O2, charge 0; SMILES O=O
Right side:
- 5-hydroxy-L-tryptophan [5-hydroxy-L-tryptophan zwitterion]: CHEBI:58266; formula C11H12N2O3, charge 0; SMILES [NH3+][C@@H](Cc1c[nH]c2ccc(O)cc12)C(=O)[O-]
- L-dehydroascorbate: CHEBI:58539; formula C6H5O6, charge -1; SMILES O=C1O[C-]([C@@H](O)CO)C(=O)C1=O
- H2O [water]: CHEBI:15377; formula H2O, charge 0; SMILES O
Reaction SMILES (left to right): [H][C@]1([C@@H](O)CO)OC(=O)C(O)=C1[O-].[NH3+][C@@H](CC1=CNC2=C1C=CC=C2)C(=O)[O-].O=O>>[NH3+][C@@H](CC1=CNC2=C1C=C(O)C=C2)C(=O)[O-].O=C1O[C-]([C@@H](O)CO)C(=O)C1=O.[H]O[H]
Status: approved, chemically balanced.

Enzymes curated in Swiss-Prot (1 proteins, 1 organisms):
- Actinomadura luzonensis: luz15, L-tryptophan 5-peroxygenase (A0ABT0FV19; physiological direction left-to-right; experimental; PMID:37653171)

Literature: PMID:37653171
